L-rhamnose metabolism in Opitutus terrae (strain DSM 11246 / JCM 15787 / PB90-1)

Class: Carbohydrate metabolism

Member: L-rhamnose mutarotase, gene rhaM (Oter_1358), UniProt B1ZR75, EC 5.1.3.32
  alpha-L-rhamnose = beta-L-rhamnose [RHEA:25584]
  Location: Cytoplasm
  Evidence for the pathway: by sequence model
